# hsa-miR-6086

Organism: Mus musculus
Source: miRTarBase
Content: experimentally tested microRNA to target interactions; genes are those of the organism named

Weak evidence from HITS-CLIP聽, PMID 24038734 (2):
Srsf1, Gnl3l
